Complex: TFIIH transcription factor complex
Species: Homo sapiens
Database: CORUM
Description: Transcription factor IIH (TFIIH) is a multisubunit complex required for transcription and for DNA nucleotide excision repair.
Functions: nucleus; DNA repair; regulation of DNA-templated transcription; cell cycle
Cell line: HeLa cells
Purification: affinity chromatography technology
Reference: PMID 9852112

Subunits (9):
- CCNH (cyclin H): Cyclin-H
- GTF2H4 (general transcription factor IIH subunit 4): General transcription factor IIH subunit 4
- GTF2H1 (general transcription factor IIH subunit 1): General transcription factor IIH subunit 1
- MNAT1 (MNAT1 component of CDK activating kinase): CDK-activating kinase assembly factor MAT1
- GTF2H3 (general transcription factor IIH subunit 3): General transcription factor IIH subunit 3
- ERCC2 (ERCC excision repair 2, TFIIH core complex helicase subunit): General transcription and DNA repair factor IIH helicase subunit XPD
- CDK7 (cyclin dependent kinase 7): Cyclin-dependent kinase 7
- GTF2H2 (general transcription factor IIH subunit 2): General transcription factor IIH subunit 2
- ERCC3 (ERCC excision repair 3, TFIIH core complex helicase subunit): General transcription and DNA repair factor IIH helicase/translocase subunit XPB
